Organism: Beutenbergia cavernae (strain ATCC BAA-8 / DSM 12333 / CCUG 43141 / JCM 11478 / NBRC 16432 / NCIMB 13614 / HKI 0122)

Sub-pathway: dUMP from dCTP
Step 1 of 1: dCTP deaminase, dUMP-forming, gene dcd (Bcav_3823), UniProt C5C4E1, EC 3.5.4.30
  dCTP + 2 H2O = dUMP + NH4(+) + diphosphate [RHEA:19205]
  Function: Bifunctional enzyme that catalyzes both the deamination of dCTP to dUTP and the hydrolysis of dUTP to dUMP without releasing the toxic dUTP intermediate.
  Evidence for the pathway: by sequence model

Pathway: dUMP biosynthesis (pyrimidine metabolism) in Beutenbergia cavernae (strain ATCC BAA-8 / DSM 12333 / CCUG 43141 / JCM 11478 / NBRC 16432 / NCIMB 13614 / HKI 0122).
